Regulon: LexA regulon
Species: Staphylococcus saprophyticus subsp. saprophyticus ATCC 15305
Database: RegPrecise 3
Biological process: SOS response
Effector: DNA damage
Regulator family: LexA
Regulator locus tag: SSP1418
Regulog: LexA - Staphylococcaceae
Regulator type: Transcription factor
Regulation mode: repressor
Size: 16 genes in 10 operons
Method: comparative genomics reconstruction; positions are relative to the first gene's start codon

Regulated operons:
Operon sbcD-sbcC
  Site: ATACGAACAAACGTTCTAAG at -33 (score 5.2)
  sbcD (SSP1412): exonuclease SbcD
  sbcC (SSP1411): exonuclease SbcC
Operon SA1975-SA1974-SA1973
  Site: TTACGAAAGTATGTTCGCAT at -66 (score 5.3)
  SA1975 (SSP0715): predicted membrane-bound hydrolase
  SA1974 (SSP0716): UDP-N-acetylglucosamine pyrophosphorylase
  SA1973 (SSP0717): hemolysin III
Operon SA1749
  Site: AACAGAACGTGTGTTCGTAT at -135 (score 5.1)
  SA1749 (SSP0853): hypothetical protein
Operon SA0684-SA0683
  Site: TACAGAACATTTGTTCGTGT at -125 (score 5.1)
  SA0684 (SSP1988): putative permease
  SA0683 (SSP1989): 7-cyano-7-deazaguanine reductase
Operon recA
  Site: TAGCGAACAAATATTCGCAA at -104 (score 5.1)
  recA (SSP1480): recombinase A
Operon parE-parC
  Site: AAACGAACGTACGTTTGTAG at -33 (score 5.4)
  parE (SSP1404): DNA topoisomerase IV subunit B
  parC (SSP1403): DNA topoisomerase IV subunit A
Operon SSP1418
  Sites: CCTAGAACGTTTGTTTGTAT at -131 (score 4.7); ATCAGAACATTTGTTCTATG at -102 (score 4.9); AAACGAACAAACGTTTGTAA at -73 (score 5.5)
  SSP1418: SOS regulatory LexA protein
Operon SSP0868
  Site: AATAGAACGTATGTTCGTAT at -51 (score 5.6)
  SSP0868: SPBc2 prophage-derived uncharacterized protein
Operon uvrX
  Sites: ATTGGAACATTTGTTCTTAT at -80 (score 5.1); AATAGAACATTTGTTCGTAT at -51 (score 5.6)
  uvrX (SSP1388): Putative UV-damage repair protein
Operon uvrB-uvrA
  Site: CTACGAACAAATGTTTGTTT at -176 (score 5.6)
  uvrB (SSP1959): excinuclease ABC subunit B
  uvrA (SSP1958): exinuclease ABC subunit A
